27-hydroxycholesterol
Type: metabolite

Targets:
1. GPR183 [GPR183] (agonist, selective; pEC50 5.5; human; PMID 21796211)
2. Liver X receptor-α [NR1H3] (agonist; pEC50 7.1; human; PMID 11504730)
3. Liver X receptor-β [NR1H2] (agonist; pEC50 7.2; human; PMID 11504730)